Dclk1 (MGI:MGI:1330861)
Organism: Mus musculus
Type: Gene Ontology causal activity model

Annotated activities:
- Dclk1 acts causally upstream of or within axonogenesis (occurs in corpus callosum) [mutant phenotype: PMID 16387639]
- Dclk1 acts causally upstream of or within negative regulation of protein localization to nucleus [direct assay: PMID 16684769]
- Dclk1 acts causally upstream of or within neuron migration (occurs in cortical layer VI) [genetic interaction: PMID 16387639]
- Dclk1 acts causally upstream of or within peptidyl-serine phosphorylation [direct assay: PMID 16684769]
- Dclk1 acts causally upstream of or within neuron migration (occurs in cortical layer II) [genetic interaction: PMID 16387639]
- Dclk1 acts causally upstream of or within central nervous system projection neuron axonogenesis [genetic interaction: PMID 16387638]
- Dclk1 acts causally upstream of or within brain development [genetic interaction: PMID 16387638]
- Dclk1 acts causally upstream of or within neuron migration [genetic interaction: PMID 16387638]
- Dclk1 acts causally upstream of or within axon extension [genetic interaction: PMID 16387638]
- Dclk1 acts causally upstream of or within neuron migration (occurs in cortical layer III) [genetic interaction: PMID 16387639]
- Dclk1 acts causally upstream of or within neuron migration (occurs in cortical layer V) [genetic interaction: PMID 16387639]
- Dclk1 acts causally upstream of or within dendrite morphogenesis [genetic interaction: PMID 16387638]
- Dclk1 acts causally upstream of or within forebrain development (results in development of corpus callosum) [mutant phenotype: PMID 16387639]
- Dclk1 has protein kinase activity [direct assay: PMID 16684769]
Other statements:
- Dclk1 (located in postsynaptic density) [direct assay: PMID 17114649]